Reaction: 3 Malonyl-CoA + 4-Methylcinnamoyl-CoA <-> Unknown + 4 Coenzyme A + 3 CO2 (SABIO-RK)

Medicago sativa: naringenin-chalcone synthase (EC 2.3.1.74), CHS2 (P30074). Source: Expanding the biosynthetic repertoire of plant type III polyketide synthases by altering starter molecule specificity (PMID 11959984).
  4-Methylcinnamoyl-CoA + Malonyl-CoA => Unknown + Coenzyme A + CO2; recombinant; pH 7, 25 °C; Km(4-Methylcinnamoyl-CoA) 3.4e-06 M, concentration(Malonyl-CoA) 0.0005 M, kcat/Km(4-Methylcinnamoyl-CoA) 7696 M^-1 s^-1, concentration(4-Methylcinnamoyl-CoA) 5e-07 to 0.00018 M, kcat 0.02617 s^-1
  4-Methylcinnamoyl-CoA + Malonyl-CoA => Coenzyme A + CO2 + Unknown
Ruta graveolens: acridone synthase (EC 2.3.1.159), ACS2 (Q9FSC0). Source: Expanding the biosynthetic repertoire of plant type III polyketide synthases by altering starter molecule specificity (PMID 11959984).
  Malonyl-CoA + 4-Methylcinnamoyl-CoA => Coenzyme A + Unknown + CO2; recombinant; pH 7, 25 °C; concentration(4-Methylcinnamoyl-CoA) 5e-07 to 0.00018 M, kcat/Km(4-Methylcinnamoyl-CoA) 24.6 M^-1 s^-1, kcat 0.0001667 s^-1, concentration(Malonyl-CoA) 0.0005 M, Km(4-Methylcinnamoyl-CoA) 9.5e-06 M